A lipid-related gene of Mus musculus (LIPID MAPS Proteome Database).

Summary: The protein encoded by this gene is part of the fatty acid binding protein family (FABP). FABPs are a family of small, highly conserved, cytoplasmic proteins that bind long-chain fatty acids and other hydrophobic ligands and participate in fatty acid uptake, transport, and metabolism. In humans this gene has been associated with psoriasis and type 2 diabetes. In mouse deficiency of this gene in combination with a deficiency in Fabp4 confers protection against atherosclerosis, diet-induced obesity, insulin resistance and experimental autoimmune encephalomyelitis (the mouse model for multiple sclerosis). Alternative splicing results in multiple transcript variants that encode different protein isoforms. The mouse genome contains many pseudogenes similar to this locus. [provided by RefSeq, Jan 2013]
Function: High specificity for fatty acids. Highest affinity for C18 chain length (By similarity). {ECO:0000250}.
Similarity: Belongs to the calycin superfamily. Fatty-acid binding protein (FABP) family. {ECO:0000305}.
Subcellular Location: Cytoplasm.
Tissue Specificity: Most abundant in keratinocytes and also in stratified epithelia of epidermis and tongue. Relatively high levels found in adipose and mammary tissues and small amounts found in heart, brain, liver, spleen, muscle and lung.
KEGG pathways: PPAR signaling pathway
GO function: fatty acid binding (IEA); transporter activity (IEA)
GO process: glucose metabolic process (IMP); glucose transport (IMP); lipid metabolic process (IMP); phosphatidylcholine biosynthetic process (IGI); response to wounding (IEA)
GO component: cytoplasm (IEA); extracellular vesicular exosome (IEA)
Domains: Calycin; Calycin-like; Cytosolic fatty-acid binding; Lipocalin/cytosolic fatty-acid binding domain

The entry described above is Fabp5, fatty acid binding protein 5, epidermal (Mus musculus).